Pathway: L-proline biosynthesis
Organism: Bacillus anthracis (strain A0248)

Class: Amino-acid biosynthesis

Sub-pathway: L-glutamate 5-semialdehyde from L-glutamate
Step 2 of 2: Gamma-glutamyl phosphate reductase, gene proA (BAA_3046), UniProt C3NZU4, EC 1.2.1.41
  L-glutamate 5-semialdehyde + phosphate + NADP(+) = L-glutamyl 5-phosphate + NADPH + H(+) [RHEA:19541]
  Location: Cytoplasm
  Evidence for the pathway: by sequence model

Sub-pathway: L-glutamate 5-semialdehyde from L-ornithine
Step 1 of 1: Ornithine aminotransferase, gene rocD (BAA_1236), UniProt C3P3K3, EC 2.6.1.13
  a 2-oxocarboxylate + L-ornithine = L-glutamate 5-semialdehyde + an L-alpha-amino acid [RHEA:13877]
  Cofactors: pyridoxal 5'-phosphate
  Location: Cytoplasm
  Evidence for the pathway: by sequence model
